EC 5.3.4.1: protein disulfide-isomerase (BRENDA) (part 12 of 20)
Reaction: catalyses the rearrangement of -S-S- bonds in proteins

Post-translational modification:
- PDIp exists predominantly as monomer under reducing conditions, but the dimeric form is significantly increased following the removal of the reducing agent, due to the formation of an inter-subunit disulfide bond. The oxidized PDIp exposes more hydrophobic patches and is more sensitive to protease digestion. The formation of the inter-subunit disulfide bond is mainly contributed by its non-active cysteine residue C4. The formation of the inter-subunit disulfide bond is redox-dependent and is favored under oxidizing conditions. PDIp can function as a chaperone to form stable complexes with various non-native cellular proteins, particularly under oxidizing conditions; Homo sapiens [Fu 2009a]
- autophosphorylation in the central domain; Sus scrofa [Churchich 2000]
- in vivo, protein disulfide isomerase is present in two semi-oxidized forms in which either the first active site in the a domain or the second active site in the a' domain is oxidized. In HEK-293 cells, about 50% of enzyme is fully reduced, in 18% a domain is oxidized, a' reduced, in 15%, the a domain is reduced, a' oxidized, and 16% of enzyme are fully oxidized; Homo sapiens [Appenzeller-Herzog 2008]
- acetylation (acetylation of the active site-flanking lysine residues can act to reversibly modulate enzyme activity); Homo sapiens [Caba 2018]
- glutathionylation; Homo sapiens [Laurindo 2012]
- glycoprotein; Triticum aestivum, Humicola insolens, Saccharomyces cerevisiae, Bos taurus, Arabidopsis thaliana [Shimoni 1995, Sugiyama 1993, Gilbert 1998, Yuen 2017]
- glycoprotein (O-glycosylation); Plasmodium falciparum [Tsai 2005]
- glycoprotein (O-linked N-acetyl-D-glucosamine); Homo sapiens [Laurindo 2012]
- glycoprotein (PDI is N-glycosylated); Saccharomyces cerevisiae [Wilkinson 2004]
- glycoprotein (PDILT contains 9 putative glycosylation sites); Mus musculus [van Lith 2005]
- glycoprotein (both enzyme forms are N-glycosylated, PDI-1 contains 2 N-glycosylation sites, PDI-2 contains 12 sites); Trypanosoma brucei [Rubotham 2005]
- glycoprotein (expression in Bombyx mori results in production of mostly non-N-glycosylated and some N-glycosylated recombinant protein); Saccharomyces cerevisiae [Wang 2008a]
- glycoprotein (isoform PDIL-1 is N-glycosylated); Glycine max [Kamauchi 2008]
- glycoprotein (the enzyme has 5 N-glycosylation sites all modified in vivo); Saccharomyces cerevisiae [Kimura 2004]
- glycoprotein (very small carbohydrate content, 0.5-1.0%); Bos taurus [Lambert 1983]
- nitrosylation (S-nitrosylation); Homo sapiens [Laurindo 2012]
- no glycoprotein; Rattus norvegicus, Bos taurus, Homo sapiens [Freedman 1989b, Gilbert 1998, Kajino 1998, Kimura 2004]
- phosphoprotein; Homo sapiens, Botrytis cinerea [Laurindo 2012, Marschall 2017]
- proteolytic modification; Homo sapiens [Laurindo 2012]
- S-nitrosylation; Homo sapiens [Perri 2015, Caba 2018]

Variants:
- HeLa cells are transfected with PDI-targeting siRNA for PDI knockdown leading to resistance to Chlamydia inefctions; Homo sapiens [Abromaitis 2009]
- PDI can rescue a PDI-deficient mutant strain as well as mutants deficient in PDI homologues Eug1p, Mpd1p, Mpd2p, and Eps1p; Saccharomyces cerevisiae [Wilkinson 2004]
- PDI gene silencing in NS0/2N2 cells by transfection with two different PDI siRNAs, PDI1 and PDI2, respectively. Transiently silencing PDI mRNA in NS0/2N2 cells and increasing the intracellular levels of members of the PDI family, PDI, ERp72, and PDIp, have an effect on the mRNA levels, assembly and secretion of an IgG4 isotype, overview; Mus musculus [Hayes 2010]
- TXNDC5 knockdown in lung cancer cells generation of TXNDC5 mutants with individual thioredoxin-like domain being deleted. Knockdown of TXNDC5 in lung cancer cells leads to more localization of Srx in the cytosol. Mutation of cysteines in the thioredoxin domains of TXNDC5 leads to the loss of its binding to Srx. Knockdown of TXNDC5 sensitizes human lung cancer cells to endoplasmic reticulum (ER) stress-induced cell death and enhances EGF-induced MAPK activation in in A549 cells; Homo sapiens [Chawsheen 2019]
- a domain a'-deletion mutant shows reduced activity in refolding of RNase compared to the wild-type enzyme; Saccharomyces cerevisiae [Tian 2006]
- a naturally occuring mutant strain with mutated, nonfunctional PDI shows complete resistance to infection, attachement and entry, of Chlamydia species, expression of enzymatically nonfunctional PDI can restore Chlamydia sp. attachment but not entry into mutant CHO6 cells, while expression of functional PDI restores the complete Chlamydia infection, overview; Cricetulus griseus [Abromaitis 2009]
- certain T-DNA insertions in isoform PDIL2-1 have reduced seed set, due to delays in embryo sac maturation. These mutations act sporophytically, and funicular and micropylar pollen tube guidance are disrupted. A PDIL2-1-yellow fluorescent protein fusion is mainly localized in the endoplasmic reticulum and is expressed in all tissues examined. In ovules, expression in integument tissues is much higher in the micropylar region in later developmental stages, but there is no expression in embryo sacs; Arabidopsis thaliana [Wang 2008b]
- chromosomal insertion of the human PDI gene into the Saccharomyces cerevisiae PDI1 disruption mutant strain cannot rescue the mutant, the human enzyme is functionally not equivalent to the yeast enzyme, tetrad analysis, overview; Homo sapiens [Kimura 2004]
- construction of a PDI-2 defective mutant, mutations in gene pdi-2 result in severe body morphology defects, uncoordinated movement, adult sterility, abnormal molting and aberrant collagen deposition, cuticle collagens are disrupted in pdi-2 mutants, role of PDI-2 in collagen biogenesis can be restored following complementation of the mutant with human PDI, complementation of the pdi-2 mutant phenotype requires intact thioredoxin active sites, overview; Caenorhabditis elegans [Winter 2007]
- construction of a mutant PDI defective in the a' domain, which bears the isomerase activity, a PDI deletion yeast mutant cannot be rescued by the rat PDI; Saccharomyces cerevisiae [Xiao 2004]
- construction of deletion mutants DELTA28RB60, L28 and L50; Chlamydomonas reinhardtii [Levitan 2005]
- construction of deletion mutants of ERp27 with deletions at the N terminus to P34 and/or at the C terminus to Leu257, overview; Homo sapiens [Alanen 2006]
- construction of mutants deficient in either DsbA or DsbC, or both, the dsbA mutant does no longer produce extracellular enzymes elastase, alkaline phosphatase, and lipase, while in the dcbC mutant the lipase activity is doubled, introduction of dsbC into the dsbA mutant results in low extracellular lipase activity, overview; Pseudomonas aeruginosa [Urban 2001]
- construction of several deletion mutants of PDI by elimination of partial domains or whole domains, overview; Homo sapiens [Li 2005]
- construction of several functional-Trx-domain mutants, that are affected in their in vivo oxidative folding activity to different extents, overview; Entamoeba histolytica [Mares 2009]
- development of a versatile baculovirus expression and secretion system, using the enzyme as a fusion partner. Fusion improves the secretions and antibacterial activities of recombinant nuecin proteins; Bombyx mori [Goo 2008a]
- downregulation of protein disulfide isomerase gene expression by siRNA leads to an average 36.8% inhibition of gene expression and correlates with a 3.2fold increase in tumor necrosis factor alpha release into the cell supernatant; Mus musculus [Zhou 2008]
- dsbC null mutants do not show an altered phenotype, mutation of the entire DsbC disulfide isomerization pathway causes an increased sensitivity to the redox-active copper in cells; Escherichia coli [Hiniker 2005]
- eliminating the isomerase activity of PDI does not affect ERalpha-ERE complex formation, overview; Homo sapiens [Schultz-Norton 2006]
- expression of full protein, domain a + part of domain b comprised of residues 1-162, parts of domains b + b' comprised of residues 163-315, and part of domain b' + domain a' including c comprised of resiudes 316-494, respectively, in Escherichia coli. Segment 1-162 lacks isomerase activity, while segment 316-494 displays wild-type like activity; Bombyx mori [Goo 2008b]
- gene silencing of PDI-1 and PDI-2 by RNAi constructs does not influence the cell growth; Trypanosoma brucei [Rubotham 2005]
- knockdown of PDI by RNA-mediated interference inhibits the degradation of MHC class I molecules catalysed by human cytomegalovirus glycoprotein US2 but not by its functional homolog US11. Overexpression of the substrate-binding mutant of PDI, but not the catalytically inactive mutant, dominant-negatively inhibits US2-mediated dislocation of MHC class I molecules by preventing their release from US2. PDI associated with signal peptide peptidase, SPP, independently of US2 and knockdown of PDI inhibits SPP-mediated degradation of CD3d but not Derlin-1-dependent degradation of CFTR DeltaF508; Homo sapiens [Lee 2010a]
- knockdown of PDI in MCF-7 human breast cancer cells with RNAi down-regulates estrogen receptor alpha protein but upregulates estrogen receptor beta protein, resulting in a drastic increase in estrogen receptor alpha/beta ratio, which is a crucial determinant of different cellular responses to estrogens. PDI can directly interact with estrogen receptor alpha, but it does not interact with estrogen receptor beta; Homo sapiens [Fu 2008]
- loss of the two cysteines in the C-terminal a' domain increases the Km for substarte RNase A, and loss of an additional cysteine in the a domain resulted in an even further increase of the Km; Homo sapiens [Denisov 2009]
- mutant Agr2-/- mice lacking AGR2 are viable but are highly susceptible to colitis, the mutant mice show a 3fold reduced Muc2 mRNA level; Mus musculus [Park 2009]
- mutation of the cysteine residues in PDIp's active sites, resulting in mutants DELTAC1, DELTAC2 and DELTAC1DELTAC2, completely abolishes its enzymatic activity but does not affect its chaperone activity, the b-b' fragment of PDIp, which does not contain the active sites and is devoid of enzymatic activity, still has chaperone activity; Homo sapiens [Fu 2010]
- overexpression has significant effects on cell-cell fusion mediated by Newcastle disease virus. Overexpression results in increased membrane fusion, and enhanced production of free thiols in Newcastle disease virus fusion protein when expressed without hemagglutinin-neuraminidase protein but drecreased free thiols in Newcastle disease virus fusion protein expressed with hemagglutinin-neuraminidase protein. Overexpression favors a postfusion conformation of surface-expressed Newcastle disease virus fusion protein in the presence of hemagglutinin-neuraminidase protein; Homo sapiens [Jain 2008]
- overexpression of isoform procollagen-proline, 2-oxoglutarate-4-dioxygenase beta subunit results in increased protein disulfide isomerase activity and abrogates the apoptosis-enhancing effect of inhibitor bacitracin. Overexpression of a mutant lacking protein disulfide isomerase activity does not increase cellular enzymic activity or block the effects of bacitracin; Homo sapiens [Lovat 2008]
- pdi-3(ka1) crosses with specific collagen and collagen enzyme mutants, three transgenic lines all express the spliced transgenic product, phenotypes and genotypes, overview; Caenorhabditis elegans [Winter 2007]
- reduction of gene and protein expression by RNAi has no significant impact by itself. Injection of a combination of isoforms PDI-1/PDI-3 dsRNA has synergistic effects on tick viability. In PDI-1/PDI-3 dsRNA-injected ticks the midgut and cuticle are severely damaged. Disruption of PDI genes leads to a significant reduction of disulfide bond-containing vitellogenin expression in ticks; Haemaphysalis longicornis [Liao 2008]
- reduction of gene and protein expression by RNAi impacts tick blood feeding and oviposition. Injection of a combination of isoforms PDI-1/PDI-3 dsRNA has synergistic effects on tick viability. In PDI-1/PDI-3 dsRNA-injected ticks the midgut and cuticle are severely damaged. Disruption of PDI genes leads to a significant reduction of disulfide bond-containing vitellogenin expression in ticks; Haemaphysalis longicornis [Liao 2008]
- reduction of gene and protein expression by RNAi impacts tick viability. In PDI-2 dsRNA-injected ticks the midgut and cuticle are severely damaged. Disruption of PDI genes leads to a significant reduction of disulfide bond-containing vitellogenin expression in ticks; Haemaphysalis longicornis [Liao 2008]
- replacement of the signal sequence and ER retention sequence by those of Pichia pastoris for elimination of glycosylation sites facilitating the recombinant expression in yeast; Plasmodium falciparum [Tsai 2005]
- suppression of cell-surface PDI expression with antisense oligodeoxynucleotide in RPAE cells; Rattus norvegicus [Zhang 2006]
- the PDI1 disruption mutant strain cannot be rescued by chromosomal insertion of the human PDI gene, the human enzyme is not functionally equivalent to the yeast enzyme, tetrad analysis, overview; Saccharomyces cerevisiae [Kimura 2004]
- the enzyme-deficient cyo1 mutant in Arabidopsis thaliana has albino cotyledons but normal green true leaves, chloroplasts develop abnormally in cyo1 mutant plants grown in the light, but etioplasts are normal in mutants grown in the dark, albino phenotype, overview; Arabidopsis thaliana [Shimada 2007]
- the mutational introduction of the AppA nonconsecutive disulfide bond into the AppA homologue Agp, which is independent of DsbC, renders the Agp mutant dependent on DsbC, overview; Escherichia coli [Berkmen 2005]
- transfection of EA.hy926 cells and exposure to Mn2+ results in the appearance of surface protein thiol groups, which can be found in PDI and integrin alphaVbeta3, both proteins colocalizing on the cellular surface, and the formation of the PDI-alphaVbeta3 complex, which dissociates upon reduction. The PDI-alphaVbeta3 complex induces conversion of the integrin to the ligand-competent high-affinity state; Homo sapiens [Swiatkowska 2008]
- transfection of HUVECs with PDI siRNA using electroporation by nucleofector; Homo sapiens [Tian 2009]
- transiently silencing PDI mRNA and increasing the intracellular levels of members of the PDI family, PDI, ERp72, and PDIp, have an effect on the mRNA levels, assembly and secretion of an IgG4 isotype, overview; Homo sapiens [Hayes 2010]
- under thermally denaturing conditions of 80°C or at 1 M guanidine-HCl the wild-type PDI is still active in renaturing LDH, while the mutant abb'a', lacking the C-terminal domain c, loses its chaperone function; Homo sapiens [Tian 2004]
- wild-type PDI or PDI mutated in all four redox cysteines overexpression in vascular smooth muscle cells induces spontaneous preemptive NADPH oxidase activation and Nox1 mRNA expression, with 2.5fold enhanced basal cellular ROS production and membrane NADPH oxidase activity, with 3-fold increase in Nox1, but not Nox4 mRNA, phenotype, overview. Knockdown of PDI leads to Nox1 mRNA and protein downregulation; Homo sapiens [Fernandes 2009]
- analysis of binding and dissociation constants of various antibiotics with PDI and PDI domain deletion mutants lacking domains abb', domains b'a'c, domains aba'c; Homo sapiens [Horibe 2008]
- C146S (site-directed mutagenesis, very highly reduced reduction activity compared to the wild-type enzyme); Pyrococcus furiosus [Pedone 2004]
- C24S (site-directed mutagenesis, unaltered Pipe processing efficiency compared to the wild-type enzyme); Drosophila melanogaster [Barnewitz 2004]
- C27S (site-directed mutagenesis, unaltered Pipe processing efficiency compared to the wild-type enzyme); Drosophila melanogaster [Barnewitz 2004]
- C294S/C325S (site-directed mutagenesis, exchange of the enzyme's cysteine residues involved in rearrangement of disulfide bonds by function in thiol/disulfide exchange); Rattus norvegicus [Solovyov 2004]
- C34S (site-directed mutagenesis, the mutant shows impaired lipase activity, the defect cannot be rescued by constitutive expression of lipA gene encoding lipase A); Pseudomonas aeruginosa [Urban 2001]
- C35A (site-directed mutagenesis, reduced reduction activity compared to the wild-type enzyme); Pyrococcus furiosus [Pedone 2004]
- C35A/C146S (site-directed mutagenesis, very highly reduced reduction activity compared to the wild-type enzyme); Pyrococcus furiosus [Pedone 2004]
- C35S (mutagenesis of Cys35 or Cys379 to a Ser causes loss of activity); Rattus norvegicus [Noiva 1994]
- C365S/C368S (active site mutant); Humicola insolens [Inagaki 2015]
- C379S (mutagenesis of Cys35 or Cys379 to a Ser causes loss of activity); Rattus norvegicus [Noiva 1994]
- C398A/C401A (90% residual isomerase activity); Rattus norvegicus [Hashimoto 2008]
- C409A (site-directed mutagenesis, mutation of the second cysteine of the active site, the mutant shows similar activity to the wild-type enzyme); Saccharomyces cerevisiae [Tian 2006]
- C51S (the mutant shows reduced reductase and oxidase activities compared to the recombinant wild type enzyme PDI-A); Arabidopsis thaliana [Remelli 2017]
- C54A/C57A (30% residual isomerase activity); Rattus norvegicus [Hashimoto 2008]
- C54A/C57A/C398A/C401A (15% residual isomerase activity); Rattus norvegicus [Hashimoto 2008]
- C55S (the mutant shows reduced reductase and oxidase activities compared to the recombinant wild type enzyme PDI-A); Arabidopsis thaliana [Remelli 2017]
- C55S/C379S (The double active site mutant Cys55Ser, Cys379Ser is not capable of catalyzing protein folding); Rattus norvegicus [Noiva 1994]
- C64A (site-directed mutagenesis, mutation of the second cysteine of the active site, the mutant shows similar activity to the wild-type enzyme); Saccharomyces cerevisiae [Tian 2006]
- C85S/C92S (the mutant shows reduced reductase and oxidase activities compared to the recombinant wild type enzyme PDI-A); Arabidopsis thaliana [Remelli 2017]
- C90A (site-directed mutagenesis, mutation of a non-active site cysteine residue, reduced oxidase and isomerase activities compared to the wild-type enzyme); Saccharomyces cerevisiae [Wilkinson 2005]
- C90A/C97A (site-directed mutagenesis, mutation of both non-active site cysteine residues, 60% and 80% reduced oxidase and isomerase activities, respectively, compared to the wild-type enzyme); Saccharomyces cerevisiae [Wilkinson 2005]
- C92S (the mutant shows reduced reductase and oxidase activities compared to the recombinant wild type enzyme PDI-A); Arabidopsis thaliana [Remelli 2017]
- C97A (site-directed mutagenesis, mutation of a non-active site cysteine residue, reduced oxidase and isomerase activities compared to the wild-type enzyme); Saccharomyces cerevisiae [Wilkinson 2005]
- Cys59/62/195/198Ala (the PDIL2-3 active site mutant is evenly dispersed within the endoplasmic reticulum lumen); Oryza sativa [Onda 2011]
- D180R/D181R (the mutant shows 26.7% of wild type activity); Homo sapiens [Yang 2014]
- D29N (site-directed mutagenesis, unaltered Pipe processing efficiency compared to the wild-type enzyme); Drosophila melanogaster [Barnewitz 2004]
- D31N (site-directed mutagenesis, unstable protein that still dimerizes but then aggregates, unaltered Pipe processing efficiency compared to the wild-type enzyme); Drosophila melanogaster [Barnewitz 2004]
- D31N/R41S (site-directed mutagenesis, monomeric mutant, slightly decreased Pipe processing efficiency compared to the wild-type enzyme); Drosophila melanogaster [Barnewitz 2004]
- D439A 119% of wild-type 4-hydroxylase activity; Homo sapiens [Koivunen 1999]
- D50A (site-directed mutagenesis, inactive mutant, normal dimerization); Drosophila melanogaster [Barnewitz 2004]
- D50N (site-directed mutagenesis, decreased Pipe processing efficiency compared to the wild-type enzyme); Drosophila melanogaster [Barnewitz 2004]
- D50S (site-directed mutagenesis, altered Pipe targeting compared to the wild-type enzyme, normal dimerization); Drosophila melanogaster [Barnewitz 2004]
- D85N (site-directed mutagenesis, unaltered Pipe processing efficiency compared to the wild-type enzyme); Drosophila melanogaster [Barnewitz 2004]
- E231A/W232A/D233G (site-directed mutagenesis, the ERp27 mutant shows a similar structure as wild-type ERp57, but highly reduced binding to ERp57 compared to the wild-type enzyme); Homo sapiens [Alanen 2006]
- E231K (site-directed mutagenesis, the ERp27 mutant shows a similar structure as wild-type ERp57, but highly reduced binding to ERp57 compared to the wild-type enzyme); Homo sapiens [Alanen 2006]
- E32K (site-directed mutagenesis, unaltered Pipe processing efficiency compared to the wild-type enzyme); Drosophila melanogaster [Barnewitz 2004]
- E431K (the mutant shows 53.6% of wild type activity); Homo sapiens [Yang 2014]
- E454A 76% of wild-type 4-hydroxylase activity; Homo sapiens [Koivunen 1999]
- E60A (site-directed mutagenesis, unaltered Pipe processing and targeting efficiency compared to the wild-type enzyme); Drosophila melanogaster [Barnewitz 2004]
- E60Q (site-directed mutagenesis, decreased Pipe processing efficiency compared to the wild-type enzyme); Drosophila melanogaster [Barnewitz 2004]
- E60Y (site-directed mutagenesis, unaltered Pipe processing and targeting efficiency compared to the wild-type enzyme); Drosophila melanogaster [Barnewitz 2004]
- E88K (site-directed mutagenesis, unaltered Pipe processing efficiency compared to the wild-type enzyme); Drosophila melanogaster [Barnewitz 2004]
- E88Q (site-directed mutagenesis, unaltered Pipe processing efficiency compared to the wild-type enzyme); Drosophila melanogaster [Barnewitz 2004]
- E90R (site-directed mutagenesis, unaltered Pipe processing efficiency compared to the wild-type enzyme); Drosophila melanogaster [Barnewitz 2004]
- E90R/D29N (site-directed mutagenesis, unaltered Pipe processing efficiency compared to the wild-type enzyme); Drosophila melanogaster [Barnewitz 2004]
- E90R/E60A (site-directed mutagenesis, unaltered Pipe processing efficiency compared to the wild-type enzyme); Drosophila melanogaster [Barnewitz 2004]

References:
[Lambert 1983] Lambert, N.; Freedman, R.B. Structural properties of homogeneous protein disulphide-isomerase from bovine liver purified by a rapid high-yielding procedure (1983), Biochem. J., 213, 225-234.
[Shimoni 1995] Shimoni, Y.; Zhu, X.; Levanony, H.; Segal, G.; Galili, G. Purification, characterization, and intracellular localization of glycosylated protein disulfide isomerase from wheat grains (1995), Plant Physiol., 108, 327-335.
[Sugiyama 1993] Sugiyama, H.; Idekoba, C.; Kajino, T.; Hoshino, F.; Asami, O.; Yamada, Y.; Udaka, S. Purification of protein disulfide isomerase from a thermophilic fungus (1993), Biosci. Biotechnol. Biochem., 57, 1704-1707.
[Freedman 1989b] Freedman, R.B.; Bulleid, N.J.; Hawkins, H.C.; Paver, J.L. Role of protein disulphide-isomerase in the expression of native proteins (1989), Biochem. Soc. Symp., 55, 167-192.
[Gilbert 1998] Gilbert, H.F. Protein disulfide isomerase (1998), Methods Enzymol., 290, 26-50.
[Kajino 1998] Kajino, T.; Miyazaki, C.; Asami, O.; Hirai, M.; Yamada, Y.; Udaka, S. Thermophilic fungal protein disulfide isomerase (1998), Methods Enzymol., 290, 50-59.
[Noiva 1994] Noiva, R. Enzymatic catalysis of disulfide formation (1994), Protein Expr. Purif., 5, 1-13.
[Churchich 2000] Churchich, J.E.; Lee, K.S. A catalytic site of protein disulfide isomerase probed with adenosine-5'-triphosphate analogs (2000), Biochim. Biophys. Acta, 1479, 293-302.
[Koivunen 1999] Koivunen, P.; Pirneskoski, A.; Karvonen, P.; Ljung, J.; Helaakoski, T.; Notbohm, H.; Kivirikko, K.I. The acidic C-terminal domain of protein disulfide isomerase is not critical for the enzyme subunit function or for the chaperone or disulfide isomerase activities of the polypeptide (1999), EMBO J., 18, 65-74.
[Kimura 2004] Kimura, T.; Hosoda, Y.; Kitamura, Y.; Nakamura, H.; Horibe, T.; Kikuchi, M. Functional differences between human and yeast protein disulfide isomerase family proteins (2004), Biochem. Biophys. Res. Commun., 320, 359-365.
[Wilkinson 2004] Wilkinson, B.; Gilbert, H.F. Protein disulfide isomerase (2004), Biochim. Biophys. Acta, 1699, 35-44.
[Tian 2006] Tian, G.; Xiang, S.; Noiva, R.; Lennarz, W.J.; Schindelin, H. The crystal structure of yeast protein disulfide isomerase suggests cooperativity between its active sites (2006), Cell, 124, 61-73.
[Pedone 2004] Pedone, E.; Ren, B.; Ladenstein, R.; Rossi, M.; Bartolucci, S. Functional properties of the protein disulfide oxidoreductase from the archaeon Pyrococcus furiosus: a member of a novel protein family related to protein disulfide-isomerase (2004), Eur. J. Biochem., 271, 3437-3448.
[Urban 2001] Urban, A.; Leipelt, M.; Eggert, T.; Jaeger, K.E. DsbA and DsbC affect extracellular enzyme formation in Pseudomonas aeruginosa (2001), J. Bacteriol., 183, 587-596.
[Barnewitz 2004] Barnewitz, K.; Guo, C.; Sevvana, M.; Ma, Q.; Sheldrick, G.M.; S๖ling, H.D.; Ferrari, D.M. Mapping of a substrate binding site in the protein disulfide isomerase-related chaperone Wind based on protein function and crystal structure (2004), J. Biol. Chem., 279, 39829-39837.
[Tian 2004] Tian, R.; Li, S.J.; Wang, D.L.; Zhao, Z.; Liu, Y.; He, R.Q. The acidic C-terminal domain stabilizes the chaperone function of protein disulfide isomerase (2004), J. Biol. Chem., 279, 48830-48835.
[Xiao 2004] Xiao, R.; Wilkinson, B.; Solovyov, A.; Winther, J.R.; Holmgren, A.; Lundstrom-Ljung, J.; Gilbert, H.F. The contributions of protein disulfide isomerase and its homologues to oxidative protein folding in the yeast endoplasmic reticulum (2004), J. Biol. Chem., 279, 49780-49786.
[Rubotham 2005] Rubotham, J.; Woods, K.; Garcia-Salcedo, J.A.; Pays, E.; Nolan, D.P. Characterization of two protein disulfide isomerases from the endocytic pathway of bloodstream forms of Trypanosoma brucei (2005), J. Biol. Chem., 280, 10410-10418.
[Berkmen 2005] Berkmen, M.; Boyd, D.; Beckwith, J. The nonconsecutive disulfide bond of Escherichia coli phytase (AppA) renders it dependent on the protein-disulfide isomerase, DsbC (2005), J. Biol. Chem., 280, 11387-11394.
[Wilkinson 2005] Wilkinson, B.; Xiao, R.; Gilbert, H.F. A structural disulfide of yeast protein-disulfide isomerase destabilizes the active site disulfide of the N-terminal thioredoxin domain (2005), J. Biol. Chem., 280, 11483-11487.
[van Lith 2005] van Lith, M.; Hartigan, N.; Hatch, J.; Benham, A.M. PDILT, a divergent testis-specific protein disulfide isomerase with a non-classical SXXC motif that engages in disulfide-dependent interactions in the endoplasmic reticulum (2005), J. Biol. Chem., 280, 1376-1383.
[Hiniker 2005] Hiniker, A.; Collet, J.F.; Bardwell, J.C. Copper stress causes an in vivo requirement for the Escherichia coli disulfide isomerase DsbC (2005), J. Biol. Chem., 280, 33785-33791.
[Li 2005] Li, S.J.; Hong, X.G.; Shi, Y.Y.; Li, H.; Wang, C.C. Annular arrangement and collaborative actions of four domains of protein disulfide isomerase - A small angle X-ray scattering study in solution (2005), J. Biol. Chem., 281, 6581-6588.
[Tsai 2005] Tsai, C.W.; Duggan, P.F.; Shimp, R.L., Jr.; Miller, L.H.; Narum, D.L. Overproduction of Pichia pastoris or Plasmodium falciparum protein disulfide isomerase affects expression, folding and O-linked glycosylation of a malaria vaccine candidate expressed in P. pastoris (2005), J. Biotechnol., 121, 458-470.
[Levitan 2005] Levitan, A.; Trebitsh, T.; Kiss, V.; Pereg, Y.; Dangoor, I.; Danon, A. Dual targeting of the protein disulfide isomerase RB60 to the chloroplast and the endoplasmic reticulum (2005), Proc. Natl. Acad. Sci. USA, 102, 6225-6230.
[Solovyov 2004] Solovyov, A.; Gilbert, H.F. Zinc-dependent dimerization of the folding catalyst, protein disulfide isomerase (2004), Protein Sci., 13, 1902-1907.
[Winter 2007] Winter, A.D.; McCormack, G.; Page, A.P. Protein disulfide isomerase activity is essential for viability and extracellular matrix formation in the nematode Caenorhabditis elegans (2007), Dev. Biol., 308, 449-461.
[Zhang 2006] Zhang, L.M.; St Croix, C.; Cao, R.; Wasserloos, K.; Watkins, S.C.; Stevens, T.; Li, S.; Tyurin, V.; Kagan, V.E.; Pitt, B.R. Cell-surface protein disulfide isomerase is required for transnitrosation of metallothionein by S-nitroso-albumin in intact rat pulmonary vascular endothelial cells (2006), Exp. Biol. Med., 231, 1507-1515.
[Alanen 2006] Alanen, H.I.; Williamson, R.A.; Howard, M.J.; Hatahet, F.S.; Salo, K.E.; Kauppila, A.; Kellokumpu, S.; Ruddock, L.W. ERp27, a new non-catalytic endoplasmic reticulum-located human protein disulfide isomerase family member, interacts with ERp57 (2006), J. Biol. Chem., 281, 33727-33738.
[Schultz-Norton 2006] Schultz-Norton, J.R.; McDonald, W.H.; Yates, J.R.; Nardulli, A.M. Protein disulfide isomerase serves as a molecular chaperone to maintain estrogen receptor alpha structure and function (2006), Mol. Endocrinol., 20, 1982-1995.
[Shimada 2007] Shimada, H.; Mochizuki, M.; Ogura, K.; Froehlich, J.E.; Osteryoung, K.W.; Shirano, Y.; Shibata, D.; Masuda, S.; Mori, K.; Takamiya, K. Arabidopsis cotyledon-specific chloroplast biogenesis factor CYO1 is a protein disulfide isomerase (2007), Plant Cell, 19, 3157-3169.
[Appenzeller-Herzog 2008] Appenzeller-Herzog, C.; Ellgaard, L. In vivo reduction-oxidation state of protein disulfide isomerase: the two active sites independently occur in the reduced and oxidized forms (2008), Antioxid. Redox Signal., 10, 55-64.
[Fu 2009a] Fu, X.; Zhu, B.T. Human pancreas-specific protein disulfide isomerase homolog (PDIp) is redox-regulated through formation of an inter-subunit disulfide bond (2009), Arch. Biochem. Biophys., 485, 1-9.
[Wang 2008a] Wang, L.; Shimizu, Y.; Mizunaga, T.; Matsumoto, S.; Otsuka, Y. Expression, purification and characterization of yeast protein disulfide isomerase produced by a recombinant baculovirus-mediated silkworm, Bombyx mori, pupae expression system (2008), Biotechnol. Lett., 30, 625-630.
[Goo 2008a] Goo, T.W.; Yun, E.Y.; Kim, S.W.; Choi, K.H.; Kang, S.W.; Kwon, K.; Yu, K.; Kwon, O.Y. Bombyx mori protein disulfide isomerase enhances the production of nuecin, an antibacterial protein (2008), BMB Rep., 41, 400-403.
[Lovat 2008] Lovat, P.E.; Corazzari, M.; Armstrong, J.L.; Martin, S.; Pagliarini, V.; Hill, D.; Brown, A.M.; Piacentini, M.; Birch-Machin, M.A.; Redfern, C.P. Increasing melanoma cell death using inhibitors of protein disulfide isomerases to abrogate survival responses to endoplasmic reticulum stress (2008), Cancer Res., 68, 5363-5369.
[Zhou 2008] Zhou, M.; Jacob, A.; Ho, N.; Miksa, M.; Wu, R.; Maitra, S.R.; Wang, P. Downregulation of protein disulfide isomerase in sepsis and its role in tumor necrosis factor-alpha release (2008), Crit. Care Med., 12, R100.
[Swiatkowska 2008] Swiatkowska, M.; Szymanski, J.; Padula, G.; Cierniewski, C.S. Interaction and functional association of protein disulfide isomerase with alphaVbeta3 integrin on endothelial cells (2008), FEBS J., 275, 1813-1823.
[Kamauchi 2008] Kamauchi, S.; Wadahama, H.; Iwasaki, K.; Nakamoto, Y.; Nishizawa, K.; Ishimoto, M.; Kawada, T.; Urade, R. Molecular cloning and characterization of two soybean protein disulfide isomerases as molecular chaperones for seed storage proteins (2008), FEBS J., 275, 2644-2658.
[Liao 2008] Liao, M.; Boldbaatar, D.; Gong, H.; Huang, P.; Umemiya, R.; Harnnoi, T.; Zhou, J.; Tanaka, T.; Suzuki, H.; Xuan, X.; Fujisaki, K. Functional analysis of protein disulfide isomerases in blood feeding, viability and oocyte development in Haemaphysalis longicornis ticks (2008), Insect Biochem. Mol. Biol., 38, 285-295.
[Hashimoto 2008] Hashimoto, S.; Okada, K.; Imaoka, S. Interaction between bisphenol derivatives and protein disulphide isomerase (PDI) and inhibition of PDI functions: requirement of chemical structure for binding to PDI (2008), J. Biochem., 144, 335-342.
[Fu 2008] Fu, X.; Wang, P.; Zhu, B.T. Protein disulfide isomerase is a multifunctional regulator of estrogenic status in target cells (2008), J. Steroid Biochem. Mol. Biol., 112, 127-137.
[Jain 2008] Jain, S.; McGinnes, L.W.; Morrison, T.G. Overexpression of thiol/disulfide isomerases enhances membrane fusion directed by the Newcastle disease virus fusion protein (2008), J. Virol., 82, 12039-12048.
[Wang 2008b] Wang, H.; Boavida, L.C.; Ron, M.; McCormick, S. Truncation of a protein disulfide isomerase, PDIL2-1, delays embryo sac maturation and disrupts pollen tube guidance in Arabidopsis thaliana (2008), Plant Cell, 20, 3300-3311.
[Horibe 2008] Horibe, T.; Kikuchi, M.; Kawakami, K. Interaction of human protein disulfide isomerase and human P5 with drug compounds: Analysis using biosensor technology (2008), Process Biochem., 43, 1330-1337.
[Goo 2008b] Goo, T.W.; Yun, E.Y.; Kim, S.W.; Choi, K.H.; Kang, S.W.; Shin, K.; Yu, K.; Kwon, O. Domain a' of Bombyx mori protein disulfide isomerase has chaperone activity (2008), Z. Naturforsch. C, 63, 435-439.
[Tian 2009] Tian, F.; Zhou, X.; Wikstroem, J.; Karlsson, H.; Sjoeland, H.; Gan, L.M.; Boren, J.; Akyuerek, L.M. Protein disulfide isomerase increases in myocardial endothelial cells in mice exposed to chronic hypoxia: a stimulatory role in angiogenesis (2009), Am. J. Physiol. Heart Circ. Physiol., 297, H1078-H1086.
[Fernandes 2009] Fernandes, D.C.; Manoel, A.H.; Wosniak, J.; Laurindo, F.R. Protein disulfide isomerase overexpression in vascular smooth muscle cells induces spontaneous preemptive NADPH oxidase activation and Nox1 mRNA expression: effects of nitrosothiol exposure (2009), Arch. Biochem. Biophys., 484, 197-204.
[Fu 2010] Fu, X.M.; Zhu, B.T. Human pancreas-specific protein disulfide isomerase (PDIp) can function as a chaperone independently of its enzymatic activity by forming stable complexes with denatured substrate proteins (2010), Biochem. J., 429, 157-169.
[Hayes 2010] Hayes, N.V.; Smales, C.M.; Klappa, P. Protein disulfide isomerase does not control recombinant IgG4 productivity in mammalian cell lines (2010), Biotechnol. Bioeng., 105, 770-779.
[Lee 2010a] Lee, S.O.; Cho, K.; Cho, S.; Kim, I.; Oh, C.; Ahn, K. Protein disulphide isomerase is required for signal peptide peptidase-mediated protein degradation (2010), EMBO J., 29, 363-375.
[Denisov 2009] Denisov, A.Y.; Maeaettaenen, P.; Dabrowski, C.; Kozlov, G.; Thomas, D.Y.; Gehring, K. Solution structure of the bb domains of human protein disulfide isomerase (2009), FEBS J., 276, 1440-1449.
[Mares 2009] Mares, R.E.; Magana, P.D.; Melendez-Lopez, S.G.; Licea, A.F.; Cornejo-Bravo, J.M.; Ramos, M.A. Oxidative folding and reductive activities of EhPDI, a protein disulfide isomerase from Entamoeba histolytica (2009), Parasitol. Int., 58, 311-313.
[Abromaitis 2009] Abromaitis, S.; Stephens, R.S. Attachment and entry of Chlamydia have distinct requirements for host protein disulfide isomerase (2009), PLoS Pathog., 5, e1000357.
[Park 2009] Park, S.W.; Zhen, G.; Verhaeghe, C.; Nakagami, Y.; Nguyenvu, L.T.; Barczak, A.J.; Killeen, N.; Erle, D.J. The protein disulfide isomerase AGR2 is essential for production of intestinal mucus (2009), Proc. Natl. Acad. Sci. USA, 106, 6950-6955.
[Onda 2011] Onda, Y.; Nagamine, A.; Sakurai, M.; Kumamaru, T.; Ogawa, M.; Kawagoe, Y. Distinct roles of protein disulfide isomerase and P5 sulfhydryl oxidoreductases in multiple pathways for oxidation of structurally diverse storage proteins in rice (2011), Plant Cell, 23, 210-223.
[Laurindo 2012] Laurindo, F.R.; Pescatore, L.A.; Fernandes, D.d.e..C. Protein disulfide isomerase in redox cell signaling and homeostasis (2012), Free Radic. Biol. Med., 52, 1954-1969.
[Remelli 2017] Remelli, W.; Santabarbara, S.; Carbonera, D.; Bonomi, F.; Ceriotti, A.; Casazza, A.P. Iron binding properties of recombinant class a protein disulfide isomerase from Arabidopsis thaliana (2017), Biochemistry, 56, 2116-2125 .
[Inagaki 2015] Inagaki, K.; Satoh, T.; Yagi-Utsumi, M.; Le Gulluche, A.C.; Anzai, T.; Uekusa, Y.; Kamiya, Y.; Kato, K. Redox-coupled structural changes of the catalytic a' domain of protein disulfide isomerase (2015), FEBS Lett., 589, 2690-2694 .
[Perri 2015] Perri, E.R.; Thomas, C.J.; Parakh, S.; Spencer, D.M.; Atkin, J.D. The unfolded protein response and the role of protein disulfide isomerase in neurodegeneration (2015), Front. Cell Dev. Biol., 3, 80 .
[Marschall 2017] Marschall, R.; Tudzynski, P. The protein disulfide isomerase of Botrytis cinerea an ER protein involved in protein folding and redox homeostasis influences NADPH oxidase signaling processes (2017), Front. Microbiol., 8, 960 .
[Caba 2018] Caba, C.; Khan, H.; Auld, J.; Ushioda, R.; Araki, K.; Nagata, K.; Mutus, B. Conserved residues Lys57 and Lys401 of protein disulfide isomerase maintain an active site conformation for optimal activity Implications for post-translational regulation (2018), Front. Mol. Biosci., 5, 18 .
[Yuen 2017] Yuen, C.Y.L.; Wang, P.; Kang, B.H.; Matsumoto, K.; Christopher, D.A. A non-classical member of the protein disulfide isomerase family, PDI7 of Arabidopsis thaliana, localizes to the cis-Golgi and endoplasmic reticulum membranes (2017), Plant Cell Physiol., 58, 1103-1117 .
[Yang 2014] Yang, S.; Wang, X.; Cui, L.; Ding, X.; Niu, L.; Yang, F.; Wang, C.; Wang, C.C.; Lou, J. Compact conformations of human protein disulfide isomerase (2014), PLoS ONE, 9, e103472 .
[Chawsheen 2019] Chawsheen, H.A.; Jiang, H.; Ying, Q.; Ding, N.; Thapa, P.; Wei, Q. The redox regulator sulfiredoxin forms a complex with thioredoxin domain-containing 5 protein in response to ER stress in lung cancer cells (2019), J. Biol. Chem., 294, 8991-9006 .